Regulator: TRIAP1 (TP53 regulated inhibitor of apoptosis 1)
Species: Homo sapiens
Database: CollecTRI2
Regulator class: candidate transcription cofactor
Content: signed links from curated resources and from text mining of abstracts (ExTRI2); counts in brackets are statements of an increase or a decrease

Activated targets (9):
- GLRX (glutaredoxin): ExTRI2; PMID 32096592
- GLRX2 (glutaredoxin 2): ExTRI2; PMID 32096592
- GLRX3 (glutaredoxin 3): ExTRI2; PMID 32096592
- PRDX3 (peroxiredoxin 3): ExTRI2; PMID 32096592
- PRDX4 (peroxiredoxin 4): ExTRI2; PMID 32096592
- PRDX6 (peroxiredoxin 6): ExTRI2; PMID 32096592
- TMX1 (thioredoxin related transmembrane protein 1): ExTRI2; PMID 32096592
- TMX2 (thioredoxin related transmembrane protein 2): ExTRI2; PMID 32096592
- TXN (thioredoxin): ExTRI2; PMID 32096592

Repressed targets (3):
- APAF1 (apoptotic peptidase activating factor 1): ExTRI2 (0 up, 3 down); PMID 27032384, 33879126, 31661694
- CASP9 (caspase 9): ExTRI2 (0 up, 4 down); PMID 27032384, 33879126, 31661694, 25998939
- CDKN1A (cyclin dependent kinase inhibitor 1A): ExTRI2 (0 up, 2 down); PMID 23684607, 33879126, 36917609

Targets with no sign in the literature, given a positive sign by the database's default rules (2):
- FBN1 (fibrillin 1): ExTRI2; PMID 35173300
- TP53 (tumor protein p53): ExTRI2; PMID 33879126
